SPACA5 (Homo sapiens): relations recorded in Comparative Toxicogenomics Database

SPACA5 is affected by aflatoxin B1 [PMID 27153756]; benzo[a]pyrene [PMID 27901495]; permethrin [PMID 37047231].